Organism: Bos taurus
Type: enzyme
General function: Involved in extracellular ligand-gated ion channel acti
Specific function: GABA, the major inhibitory neurotransmitter in the vertebrate brain, mediates neuronal inhibition by binding to the GABA/benzodiazepine receptor and opening an integral chloride channel. Rho-2 GABA receptor could play a role in retinal neurotransmission (By similarity).

Associated metabolites:
Gamma-Aminobutyric acid; Chlorine; Retinal

Protein: Gamma-aminobutyric acid receptor subunit rho-2 (gene GABRR2, UniProt Q0II76, BMDBP01869)